Reaction: N,N-Dimethyl-4-nitrosoaniline + 1-Phenylethane-1,2-diol <-> Unknown + 4-(Hydroxylamino)-N,N-dimethylaniline (SABIO-RK)

Rhodococcus erythropolis: NDMA-dependent alcohol dehydrogenase (EC 1.1.99.36).
  1-Phenylethane-1,2-diol + N,N-Dimethyl-4-nitrosoaniline => Unknown + 4-(Hydroxylamino)-N,N-dimethylaniline; rate law Allosteric feedback inhibition; pH 7, 20 °C; concentration(N,N-Dimethyl-4-nitrosoaniline) 2.8e-05 M, Ki(1-Phenylethane-1,2-diol) 0.099 M, Km(1-Phenylethane-1,2-diol) 0.0031 M, Vmax 2.333e-05 mol s^-1 g^-1, Vmax/Km(1-Phenylethane-1,2-diol) 7.667 s^-1 g^-1, concentration(1-Phenylethane-1,2-diol) 1e-06 to 0.2 M